Actr1a: innate immunity interactions
Curated in InnateDB. Organism: Mus musculus.

Eed interacts with Actr1a (physical association). coimmunoprecipitation, stem cell, embryo, PMID 24457600; affinity chromatography technology, PMID 24457600